Reaction: NADPH + GDP-fucose synthase <-> Enzyme-ligand complex (SABIO-RK)
MetaNetX Reaction: MNXR172298